Ligand: SB-674042
Type: synthetic organic

Targets:
1. OX1 receptor [HCRTR1] (antagonist, selective; pKi 8.7-9.3; human; 70–120-fold selective pro-OX1; PMID 14691055, 19542319)
2. OX2 receptor [HCRTR2] (antagonist; pKi 6.5; human; PMID 19751316)
3. OX2 receptor [HCRTR2] (antagonist; pKB 6.9; human; PMID 19751316)
4. OX2 receptor [HCRTR2] (antagonist; pKi 6.9; human; PMID 14691055)